A KEGG ortholog group

[Functional classification]
* KEGG Orthology (KO) > Not Included in Pathway or Brite > Unclassified: signaling and cellular processes > Structural proteins

Name of this ortholog: annexin D
KEGG ortholog K17098
Symbol: ANNAT

[Genes in model organisms]
* Arabidopsis thaliana (thale cress): ANNAT1, ANN5, ANNAT4, ANNAT3, ANN6, ANNAT7, ANNAT8, ANNAT2
* Oryza sativa japonica (Japanese rice): 107276052, 107276253, 107277219, 4330759, 4338644, 4338646, 4340522, 4345613, 4346972, 4347238

[Cross-references]
* GO: 0005544
* TC: 1.A.31.1.5

[References]
* Clark GB et al. Differential expression of members of the annexin multigene family in Arabidopsis. Plant Physiol 126:1072-84 (2001) PMID:11457958
